Macrozamin
KEGG compound C08504

## Properties
  Formula: C13H24N2O11
  Exact mass: 384.1380
  Mol weight: 384.34

## Cross-references
  CAS: 6327-93-1
  PubChem: 10697
  ChEBI: 6628
  KNApSAcK: C00001545
  NIKKAJI: J15.917D
